isopimara-7,15-diene-diol (cpd25400) in ModelSEED biochemistry

formula C20H32O2, charge 0, mass 304.0; SMILES C=C[C@@]1(C)CC[C@H]2C(=CCC3[C@](C)(C(O)O)CCC[C@@]32C)C1; InChIKey UKPKCEDWXTYXKB-AEOXZHQRSA-N

Synonyms: isopimaradiene-diol

MetaCyc CPD-8727

Formed in:
- NADPH + O2 + H+ + Isopimaradienol => H2O + NADP + isopimara-7,15-diene-diol (rxn24992, EC 1.14.13.-)
- O2 + Isopimaradienol + Reduced flavin <=> H2O + H+ + Flavin + isopimara-7,15-diene-diol (rxn43100)
Consumed in:
- isopimara-7,15-diene-diol <=> H2O + Isopimaradienal (rxn24993)
- NADP + isopimara-7,15-diene-diol <=> NADPH + 7 H+ + Crocetin dialdehyde (rxn36222, EC 1.1.1.71)
- NAD + isopimara-7,15-diene-diol <=> NADH + 7 H+ + Crocetin dialdehyde (rxn36223, EC 1.1.1.71)